Regulon: PaaR regulon
Species: Azoarcus sp. EbN1
Database: RegPrecise 3
Biological process: Phenylacetic acid degradation
Effector: Phenylacetyl-CoA
Regulator family: TetR
Regulator locus tag: ebA3555
Regulog: PaaR - Various betaproteobacteria
Regulator type: Transcription factor
Regulation mode: repressor
Size: 12 genes in 2 operons
Method: comparative genomics reconstruction; positions are relative to the first gene's start codon

Regulated operons:
- paaG-paaH-paaI-paaK-paaA-paaB-paaC-paaD-paaE-paaR. Site: ATTGATTGACCGGTCGGTCAAA at -115 (score 5.6). Genes: paaG (ebA3542): Enoyl-CoA hydratase (EC 4.2.1.17); paaH (ebA3543): 3-hydroxybutyryl-CoA dehydrogenase (EC 1.1.1.157); paaI (ebA3544): Phenylacetic acid degradation protein paaI; paaK (ebA3545): Phenylacetate-coenzyme A ligase (EC 6.2.1.30); paaA (ebA3547): Phenylacetate-CoA oxygenase, PaaA subunit; paaB (ebA3548): Phenylacetate-CoA oxygenase, PaaB subunit; paaC (ebA3550): Phenylacetate-CoA oxygenase, PaaC subunit; paaD (ebA3551): Phenylacetate-CoA oxygenase, PaaD subunit; paaE (ebA3553): Probable phenylacetic acid degradation NADH oxidoreductase paaE (EC 1.-.-.-); paaR (ebA3555): Transcriptional regulator of phenylacetic acid degradation, TetR family.
- paaZ-paaY2. Site: TTTGACCGACCGGTCAATCAAT at -150 (score 5.5). Genes: paaZ (ebA3541): Aldehyde dehydrogenase (EC 1.2.1.3), PaaZ; paaY2 (ebA3540): Phenylacetic acid degradation protein PaaY.
